Reaction: 1-Phosphatidyl-1D-Myo-Inositol 5-Phosphate + ATP = Phosphatidylinositol 4,5-bisphosphate (Homo sapiens) + H(+) + ADP
Mass and charge balanced.
Compounds:
- 1-Phosphatidyl-1D-Myo-Inositol 5-Phosphate (MNXM1089002; biggM:CE5101), C11H15O16P2*2, charge -3, SMILES [*]C(=O)OC[C@H](COP(=O)([O-])O[C@H]1[C@H](O)[C@@H](OP(=O)([O-])[O-])[C@H](O)[C@@H](O)[C@H]1O)OC([*])=O
- ATP (MNXM3; chebi:30616), C10H12N5O13P3, charge -4, SMILES NC1=NC=NC2=C1N=CN2[C@@H]1O[C@H](COP(=O)([O-])OP(=O)([O-])OP(=O)([O-])[O-])[C@@H](O)[C@H]1O
- Phosphatidylinositol 4,5-bisphosphate (Homo sapiens) (MNXM1106035; biggM:pail45p_hs), C11H14O19P3*2, charge -5, SMILES [*]C(=O)OC[C@H](COP(=O)([O-])O[C@@H]1[C@H](O)[C@H](O)[C@@H](OP(=O)([O-])[O-])[C@H](OP(=O)([O-])[O-])[C@H]1O)OC([*])=O
- H(+) (MNXM1; mnx:PROTON), H, charge 1, SMILES [H+]
- ADP (MNXM40333; chebi:456216), C10H12N5O10P2, charge -3, SMILES NC1=NC=NC2=C1N=CN2[C@@H]1O[C@H](COP(=O)([O-])OP(=O)([O-])[O-])[C@@H](O)[C@H]1O

The same reaction in each source database:
- BiGG: ADP C10H12N5O10P2 + H+ + Phosphatidylinositol 4,5-bisphosphate (Homo sapiens) = ATP C10H12N5O13P3 + 1-Phosphatidyl-1D-Myo-Inositol 5-Phosphate

Names: 1-Phosphatidylinositol 4-Kinase

Source identifiers: BiGG RE2972M_1
MetaNetX MNXR162475
